A mathematical model

Component SERCA
  values: k_p1 = 25900 second order rate constant, k_p2 = 2540 first order rate constant, k_p3 = 20.5 first order rate constant, k_m1 = 16 first order rate constant, k_m2 = 67200 second order rate constant, k_m3 = 149 second order rate constant, kdcai = 0.9 millimolar, kdcasr = 2.24 millimolar, kdh1 = 1.09e-05 millimolar, kdhi = 0.00354 millimolar squared, kdhsr = 1.05e-08 millimolar squared, kdh = 7.24e-05 millimolar, n = 2, Ca_i = 0.00015 millimolar, Ca_sr = 0 millimolar, H_i = 0.0001 millimolar, ATP = 5 millimolar, ADP = 0.0363 millimolar, P_i = 1 millimolar
  T_Cai = Ca_i / kdcai
  T_Casr = Ca_sr / kdcasr
  T_H1 = H_i / kdh1
  T_Hi = H_i^n / kdhi
  T_Hsr = H_i^n / kdhsr
  T_H = H_i / kdh
  a_p1 = k_p1 * ATP
  a_p2 = k_p2 * T_Cai^2 / (T_Cai^2 + T_Cai^2 * T_Hi + T_Hi * (1 + T_H1))
  a_p3 = k_p3 * T_Hsr / (T_Casr^2 * T_H + T_H + T_Hsr * (1 + T_H))
  a_m1 = k_m1 * T_Hi / (T_Cai^2 + T_Cai^2 * T_Hi + T_Hi * (1 + T_H1))
  a_m2 = k_m2 * ADP * T_Casr^2 * T_H / (T_Casr^2 * T_H + T_H + T_Hsr * (1 + T_H))
  a_m3 = k_m3 * P_i
  s1 = a_p2 * a_p3 + a_m1 * a_p3 + a_m1 * a_m2
  s2 = a_p1 * a_p3 + a_m2 * a_p1 + a_m2 * a_m3
  s3 = a_p1 * a_p2 + a_m3 * a_m1 + a_m3 * a_p2
  v_cycle = (a_p1 * a_p2 * a_p3 - a_m1 * a_m2 * a_m3) / (s1 + s2 + s3)
  d(Ca_sr)/dtime = 1
Component coefficients
  values: P1_12 = -1, MgATP_12 = -1, P2_12 = 1, P2_24 = -1, Cai_24 = -2, P4_24 = 1, P2_22a = -1, H_22a = -1, P2a_22a = 1, P4_45 = -1, P5_45 = 1, H_45 = 1, P5_56 = -1, MgADP_56 = 1, P6_56 = 1, P6_68 = -1, P8_68 = 1, Casr_68 = 2, P8_89 = -1, H_89 = -2, P9_89 = 1, P9_910 = -1, H_910 = 1, P10_910 = 1, P10_101 = -1, P1_101 = 1, Pi_101 = 1
Component rate_constants
  values: k_f_12 = 25900 second order rate constant, k_r_12 = 2 second order rate constant, k_f_24 = 3.1276e+10 second order rate constant, k_r_24 = 2.59e+10 second order rate constant, k_f_22a = 2.3761e+15 second order rate constant, k_r_22a = 2.59e+10 second order rate constant, k_f_45 = 2.59e+10 second order rate constant, k_r_45 = 7.3164e+12 second order rate constant, k_f_56 = 2540 second order rate constant, k_r_56 = 67200 second order rate constant, k_f_68 = 1.2996e+11 second order rate constant, k_r_68 = 2.59e+10 second order rate constant, k_f_89 = 3.4667e+18 second order rate constant, k_r_89 = 2.59e+10 second order rate constant, k_f_910 = 2.59e+10 second order rate constant, k_r_910 = 3.4773e+14 second order rate constant, k_f_101 = 20.5 second order rate constant, k_r_101 = 149 second order rate constant

This is A Thermodynamic Model of the Cardiac Sarcoplasmic/Endoplasmic Ca(2+) (SERCA) Pump (CellML model, repository mehran-ag/BioMLVerify).

Publication: PMID 19254563

This CellML model has been unit checked and is known to run in both OpenCell and COR. This particular version of the CellML model describes the three-state cooperative SERCA model and recreates figure 13. In order to recreate this figure we have had to add an additional equation to the model to define the rate of change in Casr. Please also note there are typographical errors in the original paper and [H+] should be raised to the power of n (n=2) for T_Hi and T_Hsr. Also in figure 12 the concentrations of ADP should be 8uM and 20uM rather than 20uM and 40uM.
ABSTRACT: We present a biophysically based kinetic model of the cardiac SERCA pump that consolidates a range of experimental data into a consistent and thermodynamically constrained framework. The SERCA model consists of a number of sub-states with partial reactions that are sensitive to Ca(2+) and pH, and to the metabolites MgATP, MgADP, and Pi. Optimization of model parameters to fit experimental data favors a fully cooperative Ca(2+)-binding mechanism and predicts a Ca(2+)/H(+) counter-transport stoichiometry of 2. Moreover, the order of binding of the partial reactions, particularly the binding of MgATP, proves to be a strong determinant of the ability of the model to fit the data. A thermodynamic investigation of the model indicates that the binding of MgATP has a large inhibitory effect on the maximal reverse rate of the pump. The model is suitable for integrating into whole-cell models of cardiac electrophysiology and Ca(2+) dynamics to simulate the effects on the cell of compromised metabolism arising in ischemia and hypoxia.
The complete original paper reference is cited below:
A Thermodynamic Model of the Cardiac Sarcoplasmic/Endoplasmic Ca(2+) (SERCA) Pump, Kenneth Tran, Nicolas P. Smith, Denis S. Loiselle, and Edmund J. Crampin, 2009, Biophysical Journal, 96 (5) 2029-2042. PubMed ID: 19254563